sax-3
Organism: Caenorhabditis elegans
Protein name: Protein sax-3

Ligands in cell-cell communication lists:
efn-4 (Ephrin-4): listed by Armingol 2022; Cell migration; membrane-bound; Ephrin to ROBO; literature supported
mab-20 (Semaphorin-2A): listed by Armingol 2022; Cell migration; membrane-bound; Semaphorin to ROBO; literature supported
slt-1 (Slit homolog 1 protein): listed by Armingol 2022; Cell migration; secreted; Slit (dorsal nerve cord) to ROBO; literature supported
unc-6 (Netrin unc-6): listed by Armingol 2022; Cell migration; secreted; Netrin (dorsal-ventral) to ROBO; putative based on data